Ligand: Quassin
Organism: Homo sapiens

Receptors in cell-cell communication lists:
TAS2R1 (Taste receptor type 2 member 1): listed by MetaLinksDB; metabolite binding; score 900
TAS2R10 (Taste receptor type 2 member 10): listed by MetaLinksDB; metabolite binding; score 900
TAS2R13 (Taste receptor type 2 member 13): listed by MetaLinksDB; metabolite binding; score 900
TAS2R14 (Taste receptor type 2 member 14): listed by MetaLinksDB; metabolite binding; score 900
TAS2R16 (Taste receptor type 2 member 16): listed by MetaLinksDB; metabolite binding; score 900
TAS2R19 (Taste receptor type 2 member 19): listed by MetaLinksDB; metabolite binding; score 900
TAS2R20 (Taste receptor type 2 member 20): listed by MetaLinksDB; metabolite binding; score 900
TAS2R3 (Taste receptor type 2 member 3): listed by MetaLinksDB; metabolite binding; score 900
TAS2R30 (Taste receptor type 2 member 30): listed by MetaLinksDB; metabolite binding; score 900
TAS2R31 (Taste receptor type 2 member 31): listed by MetaLinksDB; metabolite binding; score 900
TAS2R38 (Taste receptor type 2 member 38): listed by MetaLinksDB; metabolite binding; score 900
TAS2R39 (Taste receptor type 2 member 39): listed by MetaLinksDB; metabolite binding; score 900
TAS2R4 (Taste receptor type 2 member 4): listed by MetaLinksDB; metabolite binding; score 900
TAS2R40 (Taste receptor type 2 member 40): listed by MetaLinksDB; metabolite binding; score 900
TAS2R41 (Taste receptor type 2 member 41): listed by MetaLinksDB; metabolite binding; score 900
TAS2R42 (Taste receptor type 2 member 42): listed by MetaLinksDB; metabolite binding; score 900
TAS2R43 (Taste receptor type 2 member 43): listed by MetaLinksDB; metabolite binding; score 900
TAS2R46 (Taste receptor type 2 member 46): listed by MetaLinksDB; metabolite binding; score 900
TAS2R5 (Taste receptor type 2 member 5): listed by MetaLinksDB; metabolite binding; score 900
TAS2R50 (Taste receptor type 2 member 50): listed by MetaLinksDB; metabolite binding; score 900
TAS2R60 (Taste receptor type 2 member 60): listed by MetaLinksDB; metabolite binding; score 900
TAS2R7 (Taste receptor type 2 member 7): listed by MetaLinksDB; metabolite binding; score 900
TAS2R8 (Taste receptor type 2 member 8): listed by MetaLinksDB; metabolite binding; score 900
TAS2R9 (Taste receptor type 2 member 9): listed by MetaLinksDB; metabolite binding; score 900